Relations of Homo sapiens CLEC4M in Comparative Toxicogenomics Database, through Pathway Commons
Gene-to-gene relations here were derived automatically, often by joining two papers through a shared chemical. They need not mean that one gene acts on the other.

CLEC4M has its expression controlled by ESR2.
CLEC4M is affected by 17beta-estradiol [PMID 14699072, 20404318]; 2,3,7,8-tetrachlorodibenzodioxine [PMID 22574217]; CGP 52608 [PMID 28238834]; Lactic Acid [PMID 30851411]; N(alpha)-methyl-L-tryptophan [PMID 31054353]; aflatoxin B1 [PMID 27153756]; benzo[a]pyrene [PMID 27901495]; folic acid [PMID 21867686].
CLEC4M is in a complex with RORA.